Factors involved in megakaryocyte development and platelet production (SBML model, repository Pikarz/reactome-sim) (part 2 of 3)

Organism: Homo sapiens
Publication: PMID 16856888, PMID 17934486, PMID 17635743
Annotated as: Reactome R-HSA-983231

Megakaryocytes (MKs) give rise to circulating platelets (thrombocytes) through terminal differentiation of MKs which release cytoplasmic fragments as circulating platelets. As MKs mature they undergo endoreduplication (polyploidisation) and expansion of cytoplasmic mass to cell sizes larger than 50-100 microns, and ploidy ranges up to 128 N. As MKs mature, the polyploid nucleus becomes horseshoe-shaped, the cytoplasm expands, and platelet organelles and the demarcation membrane system are amplified. Proplatelet projections form which give rise to de novo circulating platelets (Deutsch and Tomer 2006). The processes of megakaryocytopoiesis and platelet production occur within a complex microenvironment where chemokines, cytokines and adhesive interactions play major roles (Avecilla et al. 2004). Megakaryocytopoiesis is regulated at several levels including proliferation, differentiation and platelet release (Kaushansky 2003). Thrombopoietin (TPO/c-Mpl ligand) is the most potent cytokine stimulating proliferation and maturation of MK progenitors (Kaushansky 2005) but many other growth factors are involved. MK development is controlled by the action of multiple transcription factors. Many MK-specific genes are co-regulated by GATA and friend of GATA (FOG), RUNX1 and ETS proteins. Nuclear factor erythroid 2 (NF-E2), which has an MK-erythroid specific 45-kDa subunit, controls terminal MK maturation, proplatelet formation and platelet release (Schulze and Shivdasani 2004). NF-E2 deficient mice have profound thrombocytopenia (Shiraga et al. 1999). MYB (c-myb) functions with EP300 (p300) as a negative regulator of thrombopoiesis (Metcalf et al. 2005). During MK maturation, internal membrane systems, granules and organelles are assembled. Cytoplasmic fragmentation requires changes in the MK cytoskeleton and formation of organelles and channels. Individual organelles migrate from the cell body to the proplatelet ends, with approximately 30 percent of organelles/granules in motion at any given time (Richardson et al. 2005).

- IFNB1 gene [nucleoplasm]: symbol species_9038684; Reactome R-HSA-9038684. Derived from a Reactome EntityWithAccessionedSequence. This is a protein
- ITPK1 [cytosol]: symbol species_994132; UniProt Q13572 ITPK1; Reactome R-HSA-994132; Reactome R-MMU-994132; Reactome R-RNO-994132; Reactome R-CFA-994132; Reactome R-BTA-994132; Reactome R-SSC-994132; Reactome R-DRE-994132. Derived from a Reactome EntityWithAccessionedSequence. This is a protein
- MYB [nucleoplasm]: symbol species_992697; UniProt P10242 MYB; Reactome R-HSA-992697. Derived from a Reactome EntityWithAccessionedSequence. This is a protein
- Histone H3 methylated at lysine-9 [nucleoplasm]: symbol species_427391; Reactome R-HSA-427391; UniProt P84243 H3-3A; UniProt P68431 H3C1; UniProt Q71DI3 H3C15; Reactome R-MMU-427391; Reactome R-RNO-427391; Reactome R-CFA-427391; Reactome R-BTA-427391. Derived from a Reactome DefinedSet. This is a list of alternative entities, any of which can perform the given function
- Kinesin-3 dimers [cytosol]: symbol species_984608; Reactome R-HSA-984608; UniProt Q66K46; UniProt O15066 KIF3B; UniProt Q6PKD1; UniProt Q9Y496 KIF3A; Reactome R-MMU-984608; Reactome R-RNO-984608; Reactome R-CFA-984646. Derived from a Reactome CandidateSet. A list of entities, one or more of which might perform the given function
- Mitofusin complex [mitochondrial outer membrane]: symbol species_992739; Reactome R-HSA-992739; UniProt Q8IWA4 MFN1; UniProt O95140 MFN2; Reactome R-MMU-992739; Reactome R-RNO-992739; Reactome R-CFA-992739; Reactome R-BTA-992739; Reactome R-SSC-992739. Derived from a Reactome Complex. Here is Reactomes nested structure for this complex: (2xQ8IWA4, 2xO95140). Reactome uses a nested structure for complexes, which cannot be fully represented in SBML Level 3 Version 1 core
- WEE1 [nucleoplasm]: symbol species_69253; UniProt P30291 WEE1; Reactome R-HSA-69253; Reactome R-MMU-1013852; Reactome R-RNO-69253; Reactome R-CFA-69253; Reactome R-BTA-69253; Reactome R-SSC-69253; Reactome R-DRE-69253. Derived from a Reactome EntityWithAccessionedSequence. This is a protein
- IFNA genes [nucleoplasm]: symbol species_9038682; Reactome R-HSA-9038682. Derived from a Reactome DefinedSet. This is a list of alternative entities, any of which can perform the given function
- F-actin capping protein [cytosol]: symbol species_879384; Reactome R-HSA-879384; UniProt P47756 CAPZB; UniProt P52907 CAPZA1; UniProt P47755 CAPZA2. Derived from a Reactome Complex. Here is Reactomes nested structure for this complex: (P47756, P52907, P47755). Reactome uses a nested structure for complexes, which cannot be fully represented in SBML Level 3 Version 1 core
- RAB5A [endosome membrane]: symbol species_452257; UniProt P20339 RAB5A; Reactome R-HSA-452257; Reactome R-MMU-452257; Reactome R-RNO-452257; Reactome R-CFA-452257; Reactome R-BTA-452257; Reactome R-SSC-452257; Reactome R-DRE-452257. Derived from a Reactome EntityWithAccessionedSequence. This is a protein
- Chromokinesin monomers [cytosol]: symbol species_984725; Reactome R-HSA-984725; UniProt Q2VIQ3 KIF4B; UniProt Q14807 KIF22; UniProt O95239 KIF4A; Reactome R-MMU-984725; Reactome R-RNO-984725; Reactome R-CFA-984725; Reactome R-BTA-984725. Derived from a Reactome DefinedSet. This is a list of alternative entities, any of which can perform the given function
- IRF1:Promotors of IFN alpha, IFN beta [nucleoplasm]: symbol species_1008247; Reactome R-HSA-1008247; UniProt P10914 IRF1. Derived from a Reactome DefinedSet. This is a list of alternative entities, any of which can perform the given function
- CDK2:CABLES1:WEE1 [nucleoplasm]: symbol species_1013858; Reactome R-HSA-1013858; UniProt P30291 WEE1; UniProt P24941 CDK2; UniProt Q8TDN4 CABLES1. Derived from a Reactome Complex. Here is Reactomes nested structure for this complex: (P30291, P24941, Q8TDN4). Reactome uses a nested structure for complexes, which cannot be fully represented in SBML Level 3 Version 1 core
- Small Maf family members [nucleoplasm]: symbol species_1008234; Reactome R-HSA-1008234; UniProt O60675 MAFK; UniProt O15525 MAFG; UniProt Q9ULX9 MAFF; Reactome R-MMU-1008234; Reactome R-RNO-1008234; Reactome R-CFA-1008234; Reactome R-BTA-1008234. Derived from a Reactome DefinedSet. This is a list of alternative entities, any of which can perform the given function
- Kinesin-1 [cytosol]: symbol species_983227; Reactome R-HSA-983227; UniProt Q07866 KLC1; UniProt P33176 KIF5B; UniProt Q12840 KIF5A; UniProt Q6P597 KLC3; UniProt Q9NSK0 KLC4; UniProt Q9H0B6 KLC2; Reactome R-MMU-983227. Derived from a Reactome Complex. Here is Reactomes nested structure for this complex: (2xQ07866, 2xP33176, 2xQ12840, 2xQ6P597, 2xQ9NSK0, 2xQ9H0B6). Reactome uses a nested structure for complexes, which cannot be fully represented in SBML Level 3 Version 1 core
- REST:REST DNA binding sites [nucleoplasm]: symbol species_996761; Reactome R-HSA-996761; UniProt Q9UKL0 RCOR1; Reactome R-MMU-996761; Reactome R-RNO-996761; Reactome R-CFA-996761; Reactome R-BTA-996761; Reactome R-SSC-996761; Reactome R-DRE-996761. Derived from a Reactome Complex. Here is Reactomes nested structure for this complex: (Q9UKL0). Reactome uses a nested structure for complexes, which cannot be fully represented in SBML Level 3 Version 1 core
- ZFYVE20 [endosome membrane]: symbol species_188000; UniProt Q9H1K0 RBSN; Reactome R-HSA-188000; Reactome R-MMU-188000; Reactome R-RNO-188000; Reactome R-CFA-188000; Reactome R-BTA-188000; Reactome R-SSC-188000; Reactome R-XTR-188000. Derived from a Reactome EntityWithAccessionedSequence. This is a protein
- Rabenosyn-5:VPS-45 [endosome membrane]: symbol species_1011605; Reactome R-HSA-1011605; UniProt P20339 RAB5A; UniProt Q9H1K0 RBSN; UniProt Q9NRW7 VPS45; Reactome R-MMU-1011605; Reactome R-RNO-1011605; Reactome R-CFA-1011605; Reactome R-BTA-1011605. Derived from a Reactome Complex. Here is Reactomes nested structure for this complex: (P20339, Q9H1K0, Q9NRW7). Reactome uses a nested structure for complexes, which cannot be fully represented in SBML Level 3 Version 1 core
- HBD [cytosol]: symbol species_1008218; UniProt P02042 HBD; Reactome R-HSA-1008218. Derived from a Reactome EntityWithAccessionedSequence. This is a protein
- KIF11 [cytosol]: symbol species_984686; UniProt P52732 KIF11; Reactome R-HSA-984686; Reactome R-MMU-984686; Reactome R-RNO-984686; Reactome R-CFA-984686; Reactome R-BTA-984686; Reactome R-SSC-984686; Reactome R-DRE-984686. Derived from a Reactome EntityWithAccessionedSequence. This is a protein
- LRRC16A:F-actin capping protein [cytosol]: symbol species_994154; Reactome R-HSA-994154; UniProt P47756 CAPZB; UniProt Q5VZK9 CARMIL1; UniProt P52907 CAPZA1; UniProt P47755 CAPZA2. Derived from a Reactome Complex. Here is Reactomes nested structure for this complex: (P47756, Q5VZK9, P52907, P47755). Reactome uses a nested structure for complexes, which cannot be fully represented in SBML Level 3 Version 1 core
- Mitofusins [mitochondrial outer membrane]: symbol species_992720; Reactome R-HSA-992720; UniProt Q8IWA4 MFN1; UniProt O95140 MFN2; Reactome R-MMU-992720; Reactome R-RNO-992720; Reactome R-CFA-992720; Reactome R-BTA-992720; Reactome R-SSC-992720. Derived from a Reactome CandidateSet. A list of entities, one or more of which might perform the given function
- GTP [mitochondrial matrix]: symbol species_113573; Reactome R-ALL-113573. Derived from a Reactome SimpleEntity. This is a small compound
- CDK2 [nucleoplasm]: symbol species_68365; UniProt P24941 CDK2; Reactome R-HSA-68365; Reactome R-MMU-68365; Reactome R-RNO-68365; Reactome R-CFA-68365; Reactome R-BTA-68365; Reactome R-SSC-68365; Reactome R-DRE-68365. Derived from a Reactome EntityWithAccessionedSequence. This is a protein
- KIF18A dimer [cytosol]: symbol species_984631; Reactome R-HSA-984631; UniProt Q8NI77 KIF18A; Reactome R-MMU-984631; Reactome R-RNO-984631; Reactome R-CFA-984631; Reactome R-SSC-984631; Reactome R-DRE-984631; Reactome R-GGA-984631. Derived from a Reactome Complex. Here is Reactomes nested structure for this complex: (2xQ8NI77). Reactome uses a nested structure for complexes, which cannot be fully represented in SBML Level 3 Version 1 core
- BHC complex [nucleoplasm]: symbol species_4657016; Reactome R-HSA-4657016; UniProt Q13547 HDAC1; UniProt Q9P0W2 HMG20B; UniProt Q96BD5 PHF21A; UniProt O60341 KDM1A; UniProt Q92769 HDAC2; UniProt Q9UKL0 RCOR1; Reactome R-MMU-4657016. Derived from a Reactome Complex. Here is Reactomes nested structure for this complex: (Q13547, Q9P0W2, Q96BD5, O60341, Q92769, Q9UKL0). Reactome uses a nested structure for complexes, which cannot be fully represented in SBML Level 3 Version 1 core
- RAD51B [nucleoplasm]: symbol species_983271; UniProt O15315 RAD51B; Reactome R-HSA-983271; Reactome R-MMU-983271; Reactome R-RNO-983271; Reactome R-CFA-983271; Reactome R-BTA-983271; Reactome R-SSC-983271; Reactome R-DRE-983271. Derived from a Reactome EntityWithAccessionedSequence. This is a protein
- Kinesin-13 monomers [cytosol]: symbol species_990510; Reactome R-HSA-990510; UniProt Q8N4N8 KIF2B; UniProt O00139 KIF2A; UniProt Q99661 KIF2C; Reactome R-MMU-990510; Reactome R-RNO-990510; Reactome R-CFA-990510; Reactome R-BTA-376259. Derived from a Reactome DefinedSet. This is a list of alternative entities, any of which can perform the given function
- Microtubule [cytosol]: symbol species_190599; Reactome R-HSA-190599; UniProt Q13885 TUBB2A; UniProt Q9BUF5 TUBB6; UniProt Q9H853 TUBA4B; UniProt A6NNZ2 TUBB8B; UniProt Q13509 TUBB3; UniProt Q6PEY2 TUBA3E; UniProt P0DPH8 TUBA3D. Derived from a Reactome Complex. Here is Reactomes nested structure for this complex: (13xQ13885, 13xQ9BUF5, 13xQ9H853, 13xA6NNZ2, 13xQ13509, 13xQ6PEY2, 13xP0DPH8, 13xQ71U36, 13xQ9H4B7, 13x58189, 13x37565, 13xA6NHL2, 13xP68366, 13xQ9BQE3, 13xP68363, 13xQ9NY65, 13xQ9BVA1, 13xP68371, 13xP0DPH7, 13xQ3ZCM7, 13xP04350). Reactome uses a nested structure for complexes, which cannot be fully represented in SBML Level 3 Version 1 core
- NADPH [cytosol]: symbol species_29364; Reactome R-ALL-29364. Derived from a Reactome SimpleEntity. This is a small compound
- Kinesins:microtubule [cytosol]: symbol species_983245; Reactome R-HSA-983245; UniProt Q07866 KLC1; UniProt Q13885 TUBB2A; UniProt Q2VIQ3 KIF4B; UniProt O60333 KIF1B; UniProt Q12756 KIF1A; UniProt Q7Z4S6 KIF21A; UniProt P33176 KIF5B. Derived from a Reactome Complex. Here is Reactomes nested structure for this complex: (2xQ07866, 13xQ13885, 2xQ2VIQ3, O60333, Q12756, Q7Z4S6, 2xP33176, 13xP0DPH8, 2xQ6P597, 13x58189, 3xQ9Y496, 13xQ9NY65, Q9UIL4, 2xQ9HAQ2, 2xQ9NSK0, 2xQ9NS87, Q96AC6, 13xA6NNZ2, 13xQ71U36, 2xQ6PKD1, 13xQ9H4B7, 2xQ99661, Q9ULI4, 13xQ9BQE3, O14782, Q96Q89, 2xO00139, Q2TAC6, 2xQ12840, 13xQ9BVA1, 13xP68371, 13xQ3ZCM7, 2xQ02241, 2xQ9BW19, 2xQ8N4N8, 13xQ13509, B7ZC32, 3xO15066, 13xQ6PEY2, 2xO95235, 13x37565, 2xQ8NI77, Q86VH2, 2xQ66K46, 13xP68363, 2xO95239, 13xP0DPH7, 2xQ02224, Q9NQT8, 2xQ9H0H5, Q2KJY2, 13xQ9BUF5, 13xQ
- ABL1 [cytosol]: symbol species_375987; UniProt P00519 ABL1; Reactome R-HSA-375987; Reactome R-MMU-375987; Reactome R-RNO-375987; Reactome R-CFA-375987; Reactome R-BTA-375987; Reactome R-SSC-375987; Reactome R-DRE-375987. Derived from a Reactome EntityWithAccessionedSequence. This is a protein
- NADP+ [cytosol]: symbol species_29366; Reactome R-ALL-29366. Derived from a Reactome SimpleEntity. This is a small compound
- Histone H3 mono or di-methylated at K9 [nucleoplasm]: symbol species_997256; Reactome R-HSA-997256; UniProt P84243 H3-3A; UniProt P68431 H3C1; UniProt Q71DI3 H3C15; Reactome R-MMU-997256; Reactome R-RNO-997256; Reactome R-CFA-997256; Reactome R-BTA-997256. Derived from a Reactome DefinedSet. This is a list of alternative entities, any of which can perform the given function
- GDP [mitochondrial matrix]: symbol species_113525; Reactome R-ALL-113525. Derived from a Reactome SimpleEntity. This is a small compound
- KIF3A [cytosol]: symbol species_984767; UniProt Q9Y496 KIF3A; Reactome R-HSA-984767; Reactome R-MMU-984767; Reactome R-RNO-984767; Reactome R-CFA-984767; Reactome R-BTA-984767; Reactome R-SSC-984767; Reactome R-DRE-984767. Derived from a Reactome EntityWithAccessionedSequence. This is a protein
- p53:MYB:SIN3A [nucleoplasm]: symbol species_992748; Reactome R-HSA-992748; UniProt P04637 TP53; UniProt P10242 MYB; UniProt Q96ST3 SIN3A. Derived from a Reactome Complex. Here is Reactomes nested structure for this complex: (4xP04637, P10242, Q96ST3). Reactome uses a nested structure for complexes, which cannot be fully represented in SBML Level 3 Version 1 core
- Kinesins [cytosol]: symbol species_8849364; Reactome R-HSA-8849364; UniProt Q07866 KLC1; UniProt Q2VIQ3 KIF4B; UniProt O60333 KIF1B; UniProt Q8N4N8 KIF2B; UniProt Q12756 KIF1A; UniProt Q7Z4S6 KIF21A; UniProt B7ZC32 KIF28P. Derived from a Reactome CandidateSet. A list of entities, one or more of which might perform the given function
- F-actin capping protein:f-actin [cytosol]: symbol species_994173; Reactome R-HSA-994173; UniProt P47756 CAPZB; UniProt P52907 CAPZA1; UniProt P60709 ACTB; UniProt P47755 CAPZA2. Derived from a Reactome Complex. Here is Reactomes nested structure for this complex: (P47756, P52907, P60709, P47755). Reactome uses a nested structure for complexes, which cannot be fully represented in SBML Level 3 Version 1 core
- Globin genes [nucleoplasm]: symbol species_9605269; Reactome R-HSA-9605269. Derived from a Reactome DefinedSet. This is a list of alternative entities, any of which can perform the given function
- NF-E2:Promoter region of beta-globin [nucleoplasm]: symbol species_1008206; Reactome R-HSA-1008206; UniProt Q16621 NFE2; UniProt O60675 MAFK; UniProt O15525 MAFG; UniProt Q9ULX9 MAFF; Reactome R-MMU-1008206; Reactome R-RNO-1008206; Reactome R-CFA-1008206. Derived from a Reactome Complex. Here is Reactomes nested structure for this complex: (Q16621, O60675, O15525, Q9ULX9). Reactome uses a nested structure for complexes, which cannot be fully represented in SBML Level 3 Version 1 core
- IRF2:promoters of INF alpha, INF beta [nucleoplasm]: symbol species_1018386; Reactome R-HSA-1018386; UniProt P14316 IRF2. Derived from a Reactome DefinedSet. This is a list of alternative entities, any of which can perform the given function
- CDK5:CABLES:ABL [cytosol]: symbol species_1013836; Reactome R-HSA-1013836; UniProt Q9BTV7 CABLES2; UniProt Q8TDN4 CABLES1; UniProt Q00535 CDK5; UniProt P00519 ABL1. Derived from a Reactome Complex. Here is Reactomes nested structure for this complex: (Q9BTV7, Q8TDN4, Q00535, P00519). Reactome uses a nested structure for complexes, which cannot be fully represented in SBML Level 3 Version 1 core
- LRRC16A [cytosol]: symbol species_994131; UniProt Q5VZK9 CARMIL1; Reactome R-HSA-994131; Reactome R-MMU-994131; Reactome R-RNO-994131; Reactome R-CFA-994131; Reactome R-BTA-994131; Reactome R-SSC-994131; Reactome R-GGA-994131. Derived from a Reactome EntityWithAccessionedSequence. This is a protein
- CBX5 [nucleoplasm]: symbol species_994093; UniProt P45973 CBX5; Reactome R-HSA-994093; Reactome R-MMU-4616022; Reactome R-RNO-994093; Reactome R-CFA-994093; Reactome R-BTA-994093; Reactome R-SSC-994093; Reactome R-DRE-994093. Derived from a Reactome EntityWithAccessionedSequence. This is a protein
- KIF15 dimer [cytosol]: symbol species_984823; Reactome R-HSA-984823; UniProt Q9NS87 KIF15; Reactome R-MMU-984823; Reactome R-RNO-984823; Reactome R-BTA-984823; Reactome R-SSC-984823; Reactome R-GGA-984823; Reactome R-DME-984823. Derived from a Reactome Complex. Here is Reactomes nested structure for this complex: (2xQ9NS87). Reactome uses a nested structure for complexes, which cannot be fully represented in SBML Level 3 Version 1 core
- ZFPM1, ZFPM2 [nucleoplasm]: symbol species_996742; Reactome R-HSA-996742; UniProt Q8WW38 ZFPM2; UniProt Q8IX07 ZFPM1; Reactome R-MMU-996742; Reactome R-RNO-996742; Reactome R-CFA-996742; Reactome R-BTA-996742; Reactome R-SSC-996742. Derived from a Reactome DefinedSet. This is a list of alternative entities, any of which can perform the given function

Reactions
1. Kinesins move along microtubules consuming ATP: ATP [cytosol] + Kinesins:microtubule [cytosol] => ADP [cytosol] + Kinesins:microtubule [cytosol]
   Reactome R-HSA-983259, PMID 2142332, PMID 12368902, PMID 8602245, PMID 10872464, PMID 20160108, PMID 20018897
   Kinesins consume ATP to power the motor which allows them to move along microtubules. The motor region contains highly conserved Switch 1 (SSRSH) and 2 (DLAGSE) motifs which change conformation during ATP hydrolysis (Rice et al. 1999). These form a salt-bridge that, in myosin, closes the nucleotide-binding cleft, enabling the motor to hydrolyze ATP (Geeves and Holmes 1999). This closed conformation has now been seen by cryo-electron microscopy in human conventional kinesin (Sindelar and Downing 2010) and in a crystal structure of the frog kinesin-5 Eg5 (Parke et al. 2010).
2. Dual-specific AKAPs bind type I and II PKA regulatory subunits: Dual-specific AKAPs [cytosol] + PKA tetramer [cytosol] => Dual-specific AKAPs:PKA tetramer [cytosol]
   Reactome R-HSA-992708, PMID 9326583, PMID 9065479, PMID 11788480, PMID 15488188
   Protein kinase A (PKA) refers to a family of multimeric enzyme complexes whose activity is dependent on the level of cyclic AMP (cAMP), hence PKA is also known as cAMP-dependent protein kinase (EC 2.7.11.11). PKA has several functions in the cell, including regulation of glycogen, sugar, and lipid metabolism. PKA is a holoenzyme complex consisting of two regulatory and two catalytic subunits. When cAMP levela are low the holoenzyme remains intact and is inactive. When the concentration of cAMP rises (e.g. as a result of adenylate cyclase activation by G protein-coupled receptors coupled to Gs, or inhibition of phosphodiesterases that degrade cAMP) cAMP binds to two binding sites on the regulatory subunits, leading to the release and activation of the catalytic subunits. The regulatory subu
3. IRF1 binds the promoters of Interferon alpha and beta: IFNB1 gene [nucleoplasm] + 2 IRF1 [nucleoplasm] + IFNA genes [nucleoplasm] => IRF1:Promotors of IFN alpha, IFN beta [nucleoplasm]
   Reactome R-HSA-994020, PMID 3409321, PMID 9422515, PMID 16022283, PMID 2208287
   Interferon regulatory factor-1 (IRF-1) is a positive transcription factor for genes involved in immune response, cell growth regulation and apoptosis in mammalian cells. Many agents such as viruses, interferon (IFN), double-stranded RNA (dsRNA), and proinflammatory cytokines induce IRF-1 transcription. IRF-1 transcriptionally activates many IRF-1-regulated genes during normal physiological and pathological conditions, including interferon-beta and alpha (Escalante et al. 1998, Harada et al. 1990), iNOS, COX-2, VCAM-1, IL-12, IL-15, CIITA, Caspase-1 and Caspase-7 (Upreti and Rath 2005).
4. Kinesin-6 and RACGAP1 form the heterotetrameric complex centralspindlin: 2 RACGAP1 [cytosol] + 2 Kinesin-6 [cytosol] => Centralspindlin [cytosol]
   Reactome R-HSA-984648, PMID 1406973, PMID 11782313
   Cytokinesis requires the central spindle, which forms during anaphase by the bundling of antiparallel nonkinetochore microtubules. Microtubule bundling and completion of cytokinesis require MKLP1, a kinesin-6 family member, and RACGAP1 (MgcRacGap), which contains a RhoGAP domain. These form a heterotetrameric complex known as centralspindlin. Centralspindlin, but not its individual components, strongly promotes microtubule bundling in vitro.
5. F-actin capping protein binds to the barbed end of elongating F-actin: f-actin [cytosol] + F-actin capping protein [cytosol] => F-actin capping protein:f-actin [cytosol]
   Reactome R-HSA-994169, PMID 18544499, PMID 5971860
   Actin capping protein (CP) was named for its ability to bind the barbed ends of actin filaments. CP inhibits the addition and loss of actin subunits at the barbed end and is important for the dynamics of actin filament assembly, and therefore important for the control of cell shape and movement. CP was called beta-actinin when first characterized and purified from muscle (Maruyama 1966). Actin polymerization is controlled by a large cellular excess of capping proteins which bind to the barbed end of actin filaments preventing elongation.
6. HP1 alpha binds Histone H3K9(me)3: Histone H3 methylated at lysine-9 [nucleoplasm] + CBX5 [nucleoplasm] => HP1alpha:Histone H3 methylated at K9 [nucleoplasm]
   Reactome R-HSA-994106, PMID 11242053, PMID 17224041
   Chromobox (CBX) genes encode members of the Heterochromatin Protein (HP) family. HP1 was discovered in Drosophila as a dominant suppressor of position-effect variegation and a major component of heterochromatin. The HP1 family is evolutionarily conserved, with members in fungi, plants and animals. Most animal species have several HP1 isoforms; humans have HP alpha, beta and gamme encoded by the genes CBX5, CBX1 and CBX3 respectively. The HP1 amino-terminal chromodomain binds methylated lysine-9 of histone H3, causing transcriptional repression (Lachner et al. 2001). A crystal structure of human HP1 alpha in complex with H3K9(me)3 peptide is available (Amaya et al. 2008). The highly-conserved carboxy-terminal chromoshadow domain enables dimerization and also serves as a docking site for pro
7. JMJD1C demethylates H3K9 mono- and di-methylation: Histone H3 mono or di-methylated at K9 [nucleoplasm] => Histone H3 mono- or unmethylated at K9 [nucleoplasm]
   catalyst: JMJD1C [nucleoplasm]
   Reactome R-HSA-997263, GO:0032454, EC 1.14.11.65, EC 1.14.11.66, PMID 20530532, PMID 20526338
   JMJD1C specifically demethylates histone H3K9 mono- and di-methylation, thereby mediating transcriptional activation.
8. Expression of globin genes under control of the beta globin control region: Globin genes [nucleoplasm] => HBE1 [cytosol] + HBG2 [cytosol] + HBD [cytosol] + HBB [cytosol] + HBG1 [cytosol]
   stimulator: NF-E2:Promoter region of beta-globin [nucleoplasm]
   Reactome R-HSA-1008220, PMID 11895428, PMID 2649166
   The human beta-globin locus consists of five genes encoding the beta globin gene but also delta, gamma-A, gamma-G and epsilon globin. All of these genes are controlled by the beta globin locus control region.
9. Kinesin-7 is a dimer: 2 CENPE [cytosol] => CENP-E dimer [cytosol]
   Reactome R-HSA-984689, PMID 18342609, PMID 2022189, PMID 12361599, PMID 8743943
   Human kinesin-7, or CENP-E was one of the first kinesins to be discovered (Yen et al. 1991). It is essential for mammalian development, having a role in stabilizing kinetochore-microtubule capture (Putkey et al. 2002), CENP-E is an integral component of kinetochore corona fibers that link centromeres to spindle microtubules and localizes to kinetochores throughout all phases of mitotic chromosome movement (early premetaphase through anaphase A). Though originally reported to be minus-end-directed it is now believed to be a plus-end-directed dimeric kinesin (Espeut et al. 2008). It is sequestered in the cytoplasm until nuclear envelope breakdown and then localizes to its chromosomal cargo at the kinetochores (Brown et al. 1996).
10. Kinesins bind microtubules: Microtubule [cytosol] + Kinesins [cytosol] => Kinesins:microtubule [cytosol]
   Reactome R-HSA-983266, PMID 1607388, PMID 2521221, PMID 2522352, PMID 16262723, PMID 7929562, PMID 15326200
   All kinesins contain a motor domain or head, the position varies but it is structurally highly conserved (Kull et al. 1996, Sablin et al. 1996). The microtubule-binding site includes structural elements which interact with tubulin and undergo movement between the ADP and ATP bound states. The highly conserved switch I (SSRSH) and II (DLAGSE) motifs, which change in conformation during the ATP hydrolysis cycle, form a salt-bridge that, in myosin, closes the nucleotide-binding cleft, enabling the motor to hydrolyze ATP (Geeves and Holmes 1999). This closed conformation has now been seen in a crystal structure of the frog kinesin-5 Eg5 (Parke et al. 2010).